Elevated plasma succinate levels are linked to higher cardiovascular disease risk factors in young adults
Elevated plasma succinate levels are linked to higher cardiovascular disease risk factors in young adults. Francisco J. Osuna-Prieto, et al. Cardiovasc Diabetol. 2021;20:151. PMC8314524, F2

Interaction network pathway analysis of circulating omega-3 and omega-6 oxylipins (n = 98). The networks depict the differences of each lipid mediator between high versus low tertiles of plasma succinate levels. Compounds that were not detected (ND) or not measured (NM) with the LC–MS/MS method are shown without boxes. Blue boxes with yellow borderlines indicate that this lipid mediator was higher in high versus the low succinate group, whereas red boxes with yellow borderlines indicate that this lipid mediator was lower in the comparison. Boxes without yellow borderlines indicate that this lipid mediator did not significantly change in the comparison. Fold-change values are depicted according to the legend bar on the right side. Intermediate enzymes are represented in green, and they were not measured. Comparisons are performed with independent t-test analysis (log10 transformed values) and P < 0.05
